Complex: Ubiquitin E3 ligase (H2AFY, SPOP, CUL3)
Species: Homo sapiens
Database: CORUM
Description: Ubiquitin E3 ligases covalently attach ubiquitin to a lysine residue on a target protein. Polyubiquitination marks proteins for degradation by the proteasome. X inactivation involves the stable silencing of one of the two X chromosomes in XX female mammals. Initiation of this process occurs during early development and involves Xist (X-inactive-specific transcript) RNA coating and the recruitment of Polycomb repressive complex (PRC) 2 and PRC1 proteins. This recruitment results in an inactive state that is initially labile but is further locked in by epigenetic marks such as DNA methylation, histone hypoacetylation, and MACROH2A deposition. The ubiquitin E3 ligase consisting of SPOP and CULLIN3 is able to ubiquitinate the Polycomb group protein BMI1 and the variant histone H2AFY.
Functions: nucleus; ubiquitin-dependent protein catabolic process; dosage compensation by inactivation of X chromosome; protein ubiquitination
Purification: coimmunoprecipitation
Reference: PMID 15897469

Subunits (3):
- CUL3 (cullin 3): Cullin-3
- MACROH2A1 (macroH2A.1 histone): Core histone macro-H2A.1
- SPOP (speckle type BTB/POZ protein): Speckle-type POZ protein
